One subsystem of iAT_PLT_636, a genome-scale metabolic model of Homo sapiens: 1 reaction and 2 genes.

reaction | equation | compartment | EC | gene rule | PMID
4-Nitrophenol Sulfotransferase | 4-Nitrophenol + 3'-Phosphoadenylyl sulfate => 4-Nitrophenyl sulfate + H+ + Adenosine 3',5'-bisphosphate | cytosol | - | SULT1A1 or SULT1A2 | -

Subsystem: CYP Metabolism